One subsystem of iAM_Pb448, a genome-scale metabolic model of Plasmodium berghei: 10 reactions and 7 genes.
The model file names no subsystems; reactions are grouped by the subsystem or pathway that their identifiers have in BiGG, VMH, KEGG or MetaCyc, so a group may be only a fragment of its pathway.

- Sn-Glycero-3-phosphocholine + H2O -> Choline + Glycerol 3-phosphate + H+ in the cytosol. Glycerophosphodiester phosphodiesterase (Glycerophosphocholine) (EC 3.1.4.46, 3.1.4.2), encoded by PBANKA_103590.
- ATP + Choline -> ADP + Choline phosphate + H+ in the cytosol. Choline kinase (EC 2.7.1.32), encoded by PBANKA_104010.
- Choline phosphate + CTP + H+ -> CDPcholine + Diphosphate in the cytosol. Choline phosphate cytididyltransferase (EC 2.7.7.15), encoded by PBANKA_141510.
- Dihydroxyacetone phosphate + H+ + Nicotinamide adenine dinucleotide - reduced <-> Glycerol 3-phosphate + Nicotinamide adenine dinucleotide in the cytosol. Glycerol 3 phosphate dehydrogenase  NAD (EC 1.1.1.8, 1.1.1.94), encoded by PBANKA_093290 or PBANKA_143190.
- Sn-Glycero-3-phosphoethanolamine + H2O -> Ethanolamine + Glycerol 3-phosphate + H+ in the cytosol. Glycerophosphodiester phosphodiesterase (Glycerophosphoethanolamine) (EC 3.1.4.46, 3.1.4.2), encoded by PBANKA_103590.
- ATP + Ethanolamine -> ADP + Ethanolamine phosphate + H+ in the cytosol. Ethanolamine kinase (EC 2.7.1.82), encoded by PBANKA_092370.
- CTP + Ethanolamine phosphate + H+ -> CDPethanolamine + Diphosphate in the cytosol. Phosphoethanolamine cytidyltransferase (EC 2.7.7.14), encoded by PBANKA_136050.
- Dihydroxyacetone phosphate + H+ + Nicotinamide adenine dinucleotide - reduced <-> Glycerol 3-phosphate + Nicotinamide adenine dinucleotide in the chloroplast. Glycerol-3-phosphate dehydrogenase (NAD) (EC 1.1.1.8, 1.1.1.94), encoded by PBANKA_093290 or PBANKA_143190.
- H+ + L-Serine -> CO2 + Ethanolamine in the cytosol. Serine decarboxylase (EC 4.1.1), no gene assigned.
- Glycerophosphoglycerol + H2O -> Glycerol 3-phosphate + Glycerol + H+ in the cytosol. Glycerophosphodiester phosphodiesterase (Glycerophosphoglycerol) (EC 3.1.4.46), encoded by PBANKA_103590.

Genes: PBANKA_103590, PBANKA_141510, PBANKA_104010, PBANKA_092370, PBANKA_093290, PBANKA_143190, PBANKA_136050

Subsystem: Glycerophospholipid metabolism